HOXC5 (Homo sapiens): relations recorded in Comparative Toxicogenomics Database
Pathway Commons computed the links between genes from records about chemicals. Many just mean that two genes share a chemical or a treatment in the cited papers.

HOXC5 has its expression controlled by INS [PMID 28628672].
HOXC5 is affected by 3-isobutyl-1-methyl-7H-xanthine [PMID 28628672]; 4,4'-sulfonyldiphenol [PMID 28628672]; aflatoxin B1 [PMID 27153756]; all-trans-retinoic acid [PMID 21934132, 28689802]; amosite asbestos [PMID 29626692]; bis(2-ethylhexyl) phthalate [PMID 31163220]; bisphenol A [PMID 15223131, 20678512, 30951980]; cadmium dichloride [PMID 26472689]; cisplatin [PMID 27392435]; crocidolite asbestos [PMID 29626692]; dexamethasone [PMID 28628672]; indometacin [PMID 28628672]; iron dichloride [PMID 35984750]; mono(2-ethylhexyl) phthalate [PMID 36695872]; potassium chromate [PMID 22714537]; sodium arsenite [PMID 34032870]; triclosan [PMID 30510588].